Reaction: an L-seryl-[tRNAsec] (MNXM163837) + ATP (MNXM3) = ADP (MNXM40333) + O-phospho-L-seryl-tRNASecs (MNXM727314)
Not balanced or not checked.
Compounds:
- an L-seryl-[tRNAsec] (MNXM163837; metacycM:L-seryl-SEC-tRNAs), C31H40N12O23P3*, charge -2, SMILES [*]OP(=O)([O-])OC[C@H]1O[C@@H](N2C=CC(N)=NC2=O)[C@H](O)[C@@H]1OP(=O)([O-])OC[C@H]1O[C@@H](N2C=CC(N)=NC2=O)[C@H](O)[C@@H]1OP(=O)([O-])OC[C@H]1O[C@@H](N2C=NC3=C(N)N=CN=C32)[C@H](OC(=O)[C@@H]([NH3+])CO)[C@@H]1O
- ATP (MNXM3; chebi:30616), C10H12N5O13P3, charge -4, SMILES NC1=NC=NC2=C1N=CN2[C@@H]1O[C@H](COP(=O)([O-])OP(=O)([O-])OP(=O)([O-])[O-])[C@@H](O)[C@H]1O
- ADP (MNXM40333; chebi:456216), C10H12N5O10P2, charge -3, SMILES NC1=NC=NC2=C1N=CN2[C@@H]1O[C@H](COP(=O)([O-])OP(=O)([O-])[O-])[C@@H](O)[C@H]1O
- O-phospho-L-seryl-tRNASecs (MNXM727314; seedM:cpd27700), C31H39N12O26P4*, charge -4, SMILES [*]OP(=O)([O-])OC[C@H]1O[C@@H](N2C=CC(N)=NC2=O)[C@H](O)[C@@H]1OP(=O)([O-])OC[C@H]1O[C@@H](N2C=CC(N)=NC2=O)[C@H](O)[C@@H]1OP(=O)([O-])OC[C@H]1O[C@@H](N2C=NC3=C(N)N=CN=C32)[C@H](OC(=O)[C@@H]([NH3+])COP(=O)([O-])[O-])[C@@H]1O

The same reaction in each source database:
- ModelSEED: ATP + L-seryl-SEC-tRNAs = ADP + H+ + O-phospho-L-seryl-tRNASecs

Names: PSTK; ATP:L-seryl-tRNASec O-phosphotransferase; O-phosphoseryl-tRNASec kinase; RXN-10038.c; phosphoseryl-tRNASec kinase; phosphoseryl-tRNA[Ser]Sec kinase; O-phosphoseryl-tRNA(Sec) kinase
EC numbers: 2.7.1.164 (O-phosphoseryl-tRNA(Sec) kinase)
Source identifiers: ModelSEED rxn20823
MetaNetX MNXR175746
